Hispidol
KEGG compound C08644

Properties:
Formula: C15H10O4
Exact mass: 254.0579
Mol weight: 254.24

Classification:
Lipids > PK  Polyketides > PK12 Flavonoids > PK1213 Aurone flavonoids
Phytochemical compounds > Flavonoids > Flavonoids > Aurones

Cross-references:
CAS: 5786-54-9
PubChem: 10837
ChEBI: 5731
LIPIDMAPS: LMPK12130004
KNApSAcK: C00008024
NIKKAJI: J2.534.556H
